EC 2.5.1.18: glutathione transferase (BRENDA) (part 1 of 27)
Synonyms: 2-hydroxychromene-2-carboxylic acid isomerase, 26GST, adGSTD4-4, agGSTe2, allergen Der p 2, allergen Der p 8, alpha class glutathione transferase, Alpha class GST, alpha GST, alpha-class glutathione transferase, asGST5.5, AtGSTF2, AtuGSTH1-1, bmGSTD, BphK, CgGSTM1, CgGSTM2, cGST, Chi class GST, Chi GST, class mu glutathione S-transferase, delta class glutathione transferase, delta-class glutathione S-transferase, Delta-class glutathione transferase, EGST, epsilon class GST, Epsilon glutathione S-transferase, Epsilon glutathione transferase, Epsilon GST, epsilon-class glutathione transferase, glutathione S-alkyl transferase, glutathione S-aralkyltransferase, glutathione S-aryltransferase, glutathione S-transferase, glutathione S-transferase 2, glutathione S-transferase A1-1, glutathione S-transferase A3-3, glutathione S-transferase AdFSTD3-3, glutathione S-transferase I, glutathione S-transferase omega 2, glutathione S-transferase P1-1, glutathione S-transferase pi, glutathione S-transferase X, glutathione S-transferases, glutathione transferase, glutathione transferase A1-1, glutathione transferase A4-4, glutathione transferase M1-1, glutathione transferase M2-2, glutathione transferase P1-1, glutathione transferase Pi, glutathione transferase T1-1, glutathione transferase zeta, glutathione transferase Zeta 1-1, glutathione transferase zeta1-1, glutathione transferase-like protein, glutathione-S-transferas, glutathione-S-transferase, glutathione-S-transferase pi, glutathione-transferase, GmGSTU4-4, GSH S-transferase, GSH transferase, GSH transferase homologue, GSH-S transferase rho, GSHTase-P, GST, GST A1-1, GST A2-2, GST A3-3, GST A4-4, GST adgstD4-4, GST alpha, GST I, GST II, GST III, GST IV, GST M1-1, GST M2-2, GST M4-4, GST M5-5, GST mu, GST O1-1, GST P1-1, GST pi, GST T1-1, GST Z1-1, GST-1, GST-2, GST-26, GST-3, GST-OCX-32, GST-T, GST1, GST2, GST3, GST4, GST5, GST5118, Gsta, GSTA1-1, GSTA2-2, GSTA3, GSTA3-3, GSTA4, GSTA4-4, GSTA5, GSTA5-5, GSTalpha1, GSTD, GSTD1, GSTD10, GSTd14, GSTD4, GSTD4-4, GSTE1, GSTE2, GSTE3, GSTE4, GSTE5, GSTE6, GSTE7, GSTE8, GSTF3, GSTF5, GSTF9, GSTFuA1, GSTk, GSTK1, GSTL1, GSTL2, GSTL3, Gstm, GSTm09, GSTM1, GSTM1-1, GSTM2, GSTM2-2, GSTM3, GSTM3-3, GSTM4, GSTM4-4, GSTM5-5, GSTO, GSTO1, GSTO1-1, GSTO2, GSTO2-2, GstO2A, GstO2B, GSTO3, GSTO4, GSTO7, GSTP, GSTP 1-1, GSTP-1, GSTP1, GSTP1-1, Gstr1, GSTS, GSTS1, GSTS1-1, GSTS2, GSTS3, GSTT, GSTT1, GSTT1-1, Gstt1a, GSTT2, GSTT2-2, GSTT2B-2B, GSTU10-10, GSTU16, GSTU17, GSTU19, GSTU2-2, GSTU21, GSTU26, GSTU3, GSTU4, GSTU45, GSTU5, GSTZ, Gstz1, GSTZ1-1, GTT1.2, HCCA isomerase, hGSTA-3, hGSTA1-1, hGSTZ1-1, kappa class glutathione transferase, kappa class GSH transferase, Kappa class GST, lambda glutathione transferase, MGST1, MGST2, Mgst3a, Mgst3b, microsomal glutathione transferase 1, microsomal glutathione transferase-1, More, mtMGST1, mu class glutathione S-transferase, Mu class GST, mu glutathione transferase, Mu GST, Mu-class GST, Mu-GST, nu-class glutathione transferase, Omega class GST, omega glutathione S-transferase, omega glutathione transferase, omega-class glutathione S-transferase, omega-class glutathione S-transferase 2, pGSTA1, phi class glutathione transferase, Pi class GST, pm-GSTR1, PmGST, PtGSTU1, PvGSTF1-1, PvGSTU2-2, PvGSTU3-3, rho class glutathione S-transferase, rho-GST, RX: glutathione R-transferase, S-(hydroxyalkyl)glutathione lyase, selenium-containing glutathione transferase zeta1-1, seleno-hGSTZ1-1, SGST26.5, Sigma class GST, sigma glutathione S-transferase, sigma-class glutathione S-transferase, sigma-class GST, SIGST, Sj26GST, sjGST, sll1545, ssGST3, ssGST5, tau class glutathione transferase, tau class GST, tau class GSTU4-4, TDR1, theta class glutathione S-transferase, theta class glutathione transferase T1-1, theta class GST, theta-class glutathione transferase, thiol-dependent reductase I, Ure2p mutant A122C, Ure2pB1, Ya-GST, YghU, zeta class glutathione S-transferase, Zeta class GST
KEGG pathways: Drug metabolism - cytochrome P450; Glutathione metabolism; Metabolism of xenobiotics by cytochrome P450; Microbial metabolism in diverse environments; Naphthalene degradation
MetaCyc pathways: 11-oxyandrogens biosynthesis; 4-hydroxy-2-nonenal detoxification; androgen biosynthesis; camalexin biosynthesis; carbaryl degradation; gliotoxin biosynthesis; glutathione-mediated detoxification I; glutathione-mediated detoxification II; indole glucosinolate activation (intact plant cell); naphthalene degradation (aerobic); pentachlorophenol degradation
BRENDA pathways: glutathione metabolism

Protein in Homo sapiens: studied in [Radulovic 1985, Jakoby 1985, Habig 1981a, Rogerson 1985, Jakoby 1977, Mannervik 1981, Stockman 1987, Warholm 1985, Awasthi 1984, Habig 1981b, Simons 1981, Vander Jagt 1981, Caccuri 1996, Berhane 1994, Whalen 1996, Board 2003, Prabhu 2003, Prabhu 2004, Gu 2004, Torres-Rivera 2008a, Ivarsson 2007, Cho 2007, Pezzola 2010, Yang 2010, Wang 2011]; studied in [Norrgard 2011, Mukanganyama 2011, Yin 2013, Ahmad 2013, Xie 2020]; basic and acid isoenzyme [Guthenberg 1986]; 13 forms [Vander Jagt 1985]; polycythaemia patients [Rogerson 1984]; multiple forms [Simons 1977]; transferase P1-1 [Ricci 1996]; enzyme form glutathione S-transferase P1-1, recombinant [Park 2005a]; alpha class GST A1-1 [Grahn 2006]; isozyme GST P1-1 [Sanchez-Gomez 2007]; isozyme GST T1-1 [Shokeer 2005, Tars 2006, Larsson 2010]; GST isozymes A1-1, A2-2, M1-1, M2-2, and P1-1 [Hayeshi 2007]; GSTO2 (Q9H4Y5) (isozyme GSTO2; omega class isozymes GSTO1-1 and GSTO2) [Wang 2005]; isozymes GSTA1-1, GSTM2-2, and GSTP1-1 [Ricci 2005]; GSTT1 (P30711) (theta class isozyme GST T1-1) [Griswold 2006]; isozyme GSTP1 [Zhao 2006]; male [Cannady 2006]; GSTA1 (P08263), GSTA3 (Q16772) [Kurtovic 2008a]; GSTA4 (O15217), GSTZ1 (O43708), GSTA1 (P08263), GSTA2 (P09210), GSTP1 (P09211), GSTM1 (P09488), GSTM2 (P28161), GSTT1 (P30711), GSTM5 (P46439), GSTO1 (P78417), GSTM4 (Q03013), GSTA3 (Q16772) [Eklund 2007]; GSTZ1 (O43708) [Zheng 2008]; GSTP1 (P09211) [Fujikawa 2008, Huang 2008b, Parker 2008, Wu 2007, Jenkins 2008, Zompra 2016]; GSTA1 (P08263), GSTA2 (P09210), GSTA3 (Q16772) [Kurtovic 2008b]; GSTT1 (P30711) (isozyme GST T1-1) [Josephy 2009]; isozyme GSTA4-4 [Balogh 2010]; isozymes GST A1-1 and GST A4-4 [Blikstad 2008]; GSTT1 (P30711) [Shokeer 2010]; GSTA1 (P08263) (isozyme GSTA1-1) [Gildenhuys 2010, Achilonu 2010]; isozyme GSTP1-1 [Wang 2009]; isozymes GSTA1-1, GSTM1-1, and GSTP1-1 [Appiah-Opong 2009, Dourado 2010]; GSTA4 (O15217), GSTZ1 (O43708), HPGDS (O60760), GSTA1 (P08263), GSTA2 (P09210), GSTP1 (P09211), GSTM1 (P09488), GSTT2B (P0CG30), GSTM3 (P21266), GSTM2 (P28161), GSTM5 (P46439), GSTO1 (P78417), GSTM4 (Q03013), GSTA3 (Q16772), GSTA5 (Q7RTV2), GSTO2 (Q9H4Y5) (GSTA4 (O15217): isozyme GSTA4-4; GSTZ1 (O43708): isozyme GSTZ1-1; HPGDS (O60760): isozyme GSTS1-1; GSTA1 (P08263): isozyme GSTA1-1; GSTA2 (P09210): isozyme GSTA2-2; GSTP1 (P09211): isozyme GSTP1-1, encoded by a single functional GSTP gene termed GSTP1 that maps to chromosome 11q13; GSTP1 (P09211): isozyme GSTT1-1; GSTM1 (P09488): isozyme GSTM1-1; GSTT2B (P0CG30): isozyme GSTT2-2; GSTM3 (P21266): isozyme GSTM3-3; GSTM2 (P28161): isozyme GSTM2-2; GSTM5 (P46439): isozyme GSTM5-5; GSTO1 (P78417): isozyme GSTO1-1; GSTM4 (Q03013): isozyme GSTM4-4; GSTA3 (Q16772): isozyme GSTA3-3; GSTA5 (Q7RTV2): isozyme GSTA5-5; GSTO2 (Q9H4Y5): isozyme GSTO2-2) [Board 2013]
Protein in Homo sapiens: isozyme GSTA1-1 [Koutsoumpli 2012]; isozyme hGSTA1-1 [Chronopoulou 2012a]; GSTZ1 (O43708) (bifunctional enzyme, catalyzes reactions of maleylacetoacetate isomerase, EC 5.2.1.2 and of EC 2.5.1.18) [Shroads 2015]; GSTO1 (P78417) [Dai 2019]
Reaction and mechanism in Homo sapiens: RX + glutathione = HX + R-S-glutathione (mechanism) [Jakoby 1977]; RX + glutathione = HX + R-S-glutathione (kinetic mechanism) [Caccuri 1996]; RX + glutathione = HX + R-S-glutathione (active site involving residue Trp234, and substrate binding structure, isozyme GST T1-1) [Tars 2006]; RX + glutathione = HX + R-S-glutathione (catalytic mechanism of kappa class GST, overview. Substrate binding induces a conformational change of the active site from an open conformation in the apo-form to a closed conformation in the S-hexylglutathione-bound complex, facilitating formations of the G site (GSH-binding site) and the H site (hydrophobic substrate-binding site). The conserved Ser16 at the G site functions as the catalytic residue in the deprotonation of the thiol group and the conserved Asp69, Ser200,Asp201 andArg202 form a network of interactions with gamma -glutamyl carboxylate to stabilize the thiolate anion. The H site is a large hydrophobic pocket with conformational flexibility to allow the binding of different hydrophobic substrates. The kinetic mechanism of hGSTk conforms to a rapid equilibrium random sequential Bi Bi model) [Wang 2011]; RX + glutathione = HX + R-S-glutathione (active site structure and catalytic mechanism, overview) [Board 2013]
Natural substrates and products in Homo sapiens: RX + glutathione -> HX + R-S-glutathione (participates in detoxification) [Jakoby 1985, Rogerson 1985, Jakoby 1977]; RX + glutathione -> HX + R-S-glutathione (first step in mercapturic acid synthesis) [Jakoby 1985, Habig 1981a, Jakoby 1977]; RX + glutathione -> HX + R-S-glutathione (involved both with bilirubin transport and detoxification of electrophils) [Simons 1977]; the enzyme plays an important role in the metabolism of tyrosine via its maleylacetoacetate isomerase activity [Board 2003]; microsomal Ya-GST might be involved in the protection of membranes from peroxidative damage and its function is greatly affected by its localization in the membranes [Prabhu 2003]; the enzyme may play an important role in the protection of cellular membranes from peroxidative damage [Prabhu 2004]; isozyme GSTO2 may play an important role in cellular signaling inducing apoptosis [Wang 2005]; isozyme GST P1 plays an important role in detoxification and metabolism of xenobiotics, it also regulates the MEKK1-MKK7 signaling pathway, the enzyme inhibits the MEKK1 kinase in vitro and in vivo, overview, overexpression of isozyme GST P1 in HEK-293 cells leads to inhibition of both DELTAMEKK1- and etoposide-induced apoptosis, and inhibition of procaspase-3 activation and PARP cleavage, overview [Zhao 2006]; the human isozyme GST T1-1 is 80fold less active than the murine isozyme GST T1-1 [Larsson 2010]; rac-4-hydroxynonenal + glutathione -> S-(4-hydroxy-1-oxononan-3-yl)glutathione (elimination of the lipid peroxidation product 4-hydroxynonenal, a toxic compound that contributes to numerous diseases) [Balogh 2010]; brostallicin + glutathione -> glutathionyl-brostallicin (involved in activation of the prodrug, mechanism, overview. The reaction proceeds via the alpha-chloroamido derivative of the GSH-brostallicin adduct, is able to alkylate DNA in a sequence-specific manner and appears to be the active form of the drug, brostallicin cytotoxicity of brostallicin is higher in cells overexpressing either the GST-pi or the GST-mu gene) [Pezzola 2010]; GSTO2-2 has strikingly high dehydroascobate reductase activity [Board 2013]; GSTZ1 G42R mutant is shown to have high specific activity with the (R)-enantiomer of 2-chloropropionic acid and low activity with the (S)-enantiomer [Board 2013]; interaction between GSTM monomers and ASK1 [Board 2013]; thioltransferase and reductase reactions that are a feature of the Omega class GSTs [Board 2013]
Natural substrates and products in Homo sapiens: the enzyme catalyzes the biosynthesis of the pro-inflammatory mediator leukotriene C4 [Ahmad 2013]
Substrates and products in Homo sapiens: specificity [Jakoby 1985, Guthenberg 1986, Stockman 1987, Awasthi 1984]; glutathione + 1,2-dichloro-4-nitrobenzene -> ? [Habig 1981a, Jakoby 1977, Stockman 1987]; glutathione + 1-chloro-2,4-dinitrobenzene -> S-2,4-dinitrophenylglutathione + HCl [Habig 1981a, Jakoby 1977, Mannervik 1981, Guthenberg 1986, Stockman 1987, Vander Jagt 1985, Warholm 1985, Simons 1977, Vander Jagt 1981, Caccuri 1996, Ricci 1996, Whalen 1996]; any compound bearing a sufficiently electrophilic atom may be attacked, reactions with C,S,N and O atoms are possible [Habig 1981a]; glutathione + ethacrynic acid -> ? [Jakoby 1977, Guthenberg 1986, Awasthi 1984, Whalen 1996, Griswold 2006, Parker 2008]; glutathione + iodomethane -> ? [Jakoby 1977]; catalyzes the reaction of glutathione with a large number of compounds bearing an electrophilic carbon to form the corresponding thioether [Jakoby 1977]; isomerization of DELTA5- to DELTA4- unsaturated 3-keto steroids [Jakoby 1977]; RSSR + glutathione -> glutathione-SSR + R-SH [Jakoby 1977]; glutathione + 3,4-dichloro-1-nitrobenzene -> ? [Mannervik 1981]; glutathione + cumene hydroperoxide -> ? [Mannervik 1981, Guthenberg 1986, Stockman 1987, Vander Jagt 1985, Awasthi 1984, Shokeer 2005]; glutathione + styrene oxide -> ? [Mannervik 1981, Guthenberg 1986]; glutathione + trans-4-phenyl-3-buten-2-one -> ? [Mannervik 1981, Stockman 1987, Warholm 1985]; no substrates: sulfobromophthalein and hydrogen peroxide [Mannervik 1981]; RX + glutathione -> HX + R-S-glutathione (RX: R: aliphatic, aromatic or heterocyclic, X: sulfate, nitrite or halide, enzyme also catalyzes: the addition of aliphatic epoxides and arene oxides to glutathione, the reduction of polyol nitrate by glutathione to polyol and nitrite, certain isomerization reactions and disulfide interchange) [Mannervik 1981, Guthenberg 1986, Stockman 1987, Vander Jagt 1985, Awasthi 1984]; enzyme has also selenium-independent peroxidase activity [Stockman 1987]; glutathione + benzo[a]pyrene 4,5-oxide -> ? [Warholm 1985]; glutathione + styrene 7,8-oxide -> ? [Warholm 1985, Shokeer 2005]; glutathione + 1-chloro-2,4-dinitrobenzene -> S-2,4-dinitrophenylglutathione + HCl (enzyme has only weak activity towards the substrate) [Awasthi 1984]; glutathione + 4-nitrobenzyl chloride -> ? [Awasthi 1984]; glutathione + bromosulfophthalein -> ? [Awasthi 1984]; assays for differentiation of glutathione S-transferase isoenzymes from rat and human by different specific acitivities with selected substrates [Habig 1981b]
Substrates and products in Homo sapiens: glutathione + 7-chloro-4-nitrobenzo-2-oxa-1,3-diazole -> ? (poor substrate) [Caccuri 1996]; glutathione + acrolein -> ? [Berhane 1994]; glutathione + adenine propenal -> ? [Berhane 1994]; conjugation of glutathione with base propenals and related alkenes, A1-1 and M1-1 are more active with 4-hydroxyalkenals than with base propenals [Berhane 1994]; glutathione + 1-fluoro-2,4-dinitrobenzene -> ? [Ricci 1996]; (+)-2-bromo-3-(4-nitrophenyl)propanoic acid + glutathione -> 2-(glutathion-S-yl)-3-(4-nitrophenyl)propanoic acid + HBr [Board 2003]; chlorofluoroacetic acid + glutathione -> ? [Board 2003]; dichloroacetic acid + glutathione -> ? [Board 2003]; maleylacetone + glutathione -> ? [Board 2003]; (13S,9Z,11E)-13-hydroperoxyoctadeca-9,11-dienoic acid + GSH -> ? [Prabhu 2003]; (15S,5Z,8Z,10E,14Z)-15-hydroperoxyeicosa-5,8,10,14-tetraenoic acid + GSH -> ? [Prabhu 2003]; (5S,6E,8Z,11Z,14Z)-5-hydroperoxyeicosa-6,8,11,14-tetraenoic acid + GSH -> ? [Prabhu 2003]; (9S,10E,12E)-9-hydroperoxyoctadeca-10,12-dienoic acid + GSH -> ? [Prabhu 2003]; 1-chloro-2,3-dinitrobenzene + GSH -> ? [Prabhu 2003]; 4-hydroxy-2-nonenal + GSH -> ? [Prabhu 2003]; (13S,9Z,11E)-13-hydroperoxyoctadeca-9,11-dienoic acid + GSH -> ? (12% of the activity with 1-chloro-2,3-dinitrobenzene) [Prabhu 2004]; (15S,5Z,8Z,10E,14Z)-15-hydroperoxyeicosa-5,8,10,14-tetraenoic acid + GSH -> ? (2.3% of the activity with 1-chloro-2,3-dinitrobenzene) [Prabhu 2004]; (5S,6E,8Z,11Z,14Z)-5-hydroperoxyeicosa-6,8,11,14-tetraenoic acid + GSH -> ? (4.6% of the activity with 1-chloro-2,3-dinitrobenzene) [Prabhu 2004]; (9S,10E,12E)-9-hydroperoxyoctadeca-10,12-dienoic acid + GSH -> ? (8% of the activity with 1-chloro-2,3-dinitrobenzene) [Prabhu 2004]; 1-chloro-2,3-dinitrobenzene + GSH -> S-(2,3-dinitrophenyl)glutathione + HCl [Prabhu 2004]; 4-hydroxynonenal + GSH -> ? (10% of the activity with 1-chloro-2,3-dinitrobenzene) [Prabhu 2004]; 7-chloro-4-nitrobenzo-2-oxa-1,3-diazole + GSH -> ? (80% of the activity with 1-chloro-2,3-dinitrobenzene) [Prabhu 2004]; cumene hydroperoxide + GSH -> ? (18% of the activity with 1-chloro-2,3-dinitrobenzene) [Prabhu 2004]; 1,2-dichloro-4-nitrobenzene + GSH -> ? [Park 2005a]; 1,2-epoxy-3-(p-nitrophenoxy)propane + GSH -> ? [Park 2005a]; cumene hydroperoxide + GSH -> ? [Park 2005a]; glutathione binds in the G site of the isozyme GST-A1-1, glutathione binding alone is sufficient to stabilize the C-terminal helix of the protein [Grahn 2006]; glutathione + 1-chloro-2,4-dinitrobenzene -> chloride + 2,4-dinitrophenyl-glutathione [Sanchez-Gomez 2007, Shokeer 2005, Hayeshi 2007, Cannady 2006]
Substrates and products in Homo sapiens: glutathione + 1,2-epoxy-3-(4-nitro-phenoxy)propane -> ? (best substrate for the wild-type GST T1-1 and mutant W234K) [Shokeer 2005]; glutathione + 1-iodo-3-phenylpropane -> iodide + 3-phenylpropyl-glutathione [Shokeer 2005]; glutathione + 1-iodobutane -> iodide + butyl-glutathione [Shokeer 2005]; glutathione + 1-iodoethane -> iodide + ethylglutathione [Shokeer 2005]; glutathione + 1-iodoheptane -> iodide + heptyl-glutathione [Shokeer 2005]; glutathione + 1-iodohexane -> iodide + hexyl-glutathione [Shokeer 2005]; glutathione + 1-iodomethane -> iodide + methylglutathione (best substrate of GST T1-1 mutant W234R) [Shokeer 2005]; glutathione + 1-iodooctane -> iodide + octyl-glutathione [Shokeer 2005]; glutathione + 1-iodopentane -> iodide + pentyl-glutathione [Shokeer 2005]; glutathione + 1-iodopropane -> iodide + propyl-glutathione [Shokeer 2005]; glutathione + 1-menaphthyl sulfate -> ? [Shokeer 2005]; glutathione + 4-nitrobenzyl chloride -> chloride + 4-nitrobenzyl-glutathione [Shokeer 2005]; glutathione + 4-nitrophenethyl bromide -> bromide + 4-nitrophenethyl-glutathione [Shokeer 2005]; substrate specificity of wild-type and mutant isozymes GST T1-1, overview [Shokeer 2005]; glutathione + 1-chloro-2,4-dinitrobenzene -> chloride + 2,4-dinitrophenyl-glutathione (high activity with isozyme GSTO2, not with isozyme GSTO1-1) [Wang 2005]; glutathione + 2-hydroxyethyl disulfide -> ? (isozyme GSTO2, low activity) [Wang 2005]; glutathione + 7-amino-4-chloromethyl coumarin -> ? [Griswold 2006]; the enzyme inhibits the MEKK1 kinase in vitro and in vivo, overview [Zhao 2006]; glutathione + cryptophycin 52 -> ? (conjugation with the R-stereoisomer) [Cannady 2006]; glutathione + cryptophycin 53 -> ? (conjugation with the S-stereoisomer) [Cannady 2006]; glutathione + 1-methyl-4-nitro-5-(4-nitrophenylthio)-1H-imidazole -> ? [Kurtovic 2008a]; glutathione + azathioprine -> 6-mercaptopurine + ? [Kurtovic 2008a]; glutathione + cis-6-(2-acetylvinylthio)purine -> ? [Eklund 2007]; glutathione + trans-6-(2-acetylvinylthio)guanine -> ? [Eklund 2007]; cannot utilize cis-6-(2-acetylvinylthio)purine and trans-6-(2-acetylvinylthio)purine [Eklund 2007]; glutathione + (R)-styrene-7,8-oxide -> ? [Ivarsson 2007]; glutathione + (R,R)-1-phenylpropylene oxide -> ? [Ivarsson 2007]; glutathione + (R,R)-trans-stilbene oxide -> ? [Ivarsson 2007]; glutathione + (S)-styrene-7,8-oxide -> ? [Ivarsson 2007]; glutathione + (S,S)-1-phenylpropylene oxide -> ? [Ivarsson 2007]

References:
[Radulovic 1985] Radulovic, L.L.; Kulkarni, A.P. A rapid, novel high performance liquid chromatography method for the purification of glutathione S-transferase: an application to the human placental enzyme (1985), Biochem. Biophys. Res. Commun., 128, 75-81.
[Jakoby 1985] Jakoby, W.B. Glutathione transferases: an overview (1985), Methods Enzymol., 113, 495-499.
[Habig 1981a] Habig, W.H.; Jakoby, W.B. Glutathione S-transferases (rat and human) (1981), Methods Enzymol., 77, 218-231.
[Rogerson 1985] Rogerson, K.S.; Mitchell, A.L.; Ibbotson, R.; Cotton, W.; Strange, R.C. Studies on the glutathione S-transferase of human platelets and erythrocytes (1985), Biochem. Soc. Trans., 13, 200-201.
[Jakoby 1977] Jakoby, W.B.; Keen, J.H. A triple-threat in detoxification: the glutathione S-transferases (1977), Trends Biochem. Sci., 2, 229-231.
[Mannervik 1981] Mannervik, B.; Guthenberg, C. Glutathione transferase (human placenta) (1981), Methods Enzymol., 77, 231-235.
[Guthenberg 1986] Guthenberg, C.; Warholm, M.; Rane, A.; Mannervik, B. Two distinct forms of glutathione transferase from human foetal liver. Purification and comparison with isoenzymes isolated from adult liver and placenta (1986), Biochem. J., 235, 741-745.
[Stockman 1987] Stockman, P.K.; McLellan, L.I.; Hayes, J.D. Characterization of the basic glutathione S-transferase B1 and B2 subunits from human liver (1987), Biochem. J., 244, 55-61.
[Vander Jagt 1985] Vander Jagt, D.L.; Hunsaker, L.A.; Garcia, K.B.; Royer, R.E. Isolation and characterization of the multiple glutathione S-transferases from human liver. Evidence for unique heme-binding sites (1985), J. Biol. Chem., 260, 11603-11610.
[Warholm 1985] Warholm, M.; Guthenberg, C.; van Bahr, C.; Mannervik, B. Glutathione transferases from human liver (1985), Methods Enzymol., 113, 499-504.
[Rogerson 1984] Rogerson, K.S.; Mitchell, D.; Lawton, A.; Ibbotson, R.; Cotton, W.; Strange, R.C. Studies on the glutathione S-transferase of human platelets (1984), Biochem. Biophys. Res. Commun., 122, 407-412.
[Awasthi 1984] Awasthi, Y.C.; Singh, S.V. Purification and characterization of a new form of glutathione S-transferase from human erythrocytes (1984), Biochem. Biophys. Res. Commun., 125, 1053-1060.
[Habig 1981b] Habig, W.H.; Jakoby, W.B. Assays for differentiation of glutathione S-transferases (1981), Methods Enzymol., 77, 398-405.
[Simons 1981] Simons, P.C.; Vander Jagt, D.L. Purification of glutathione S-transferases by glutathione-affinity chromatography (1981), Methods Enzymol., 77, 235-237.
[Simons 1977] Simons, P.C.; Vander Jagt, D.L. Purification of glutathione S-transferases from human liver by glutathione-affinity chromatography (1977), Anal. Biochem., 82, 334-341.
[Vander Jagt 1981] Vander Jagt, D.L.; Wilson, S.P.; Heidrich, J.E. Purification and bilirubin binding properties of glutathione S-transferase from human placenta (1981), FEBS Lett., 136, 319-321.
[Caccuri 1996] Caccuri, A.M.; Ascenzi, P.; Antonini, G.; Parker, M.W.; Oakley, A.J.; Chiessi, E.; Nuccetelli, M.; Battistoni, A.; Bellizia, A.; Ricci, G. Structural flexibility modulates the activity of human glutathione transferase P1-1. Influence of a poor co-substrate on dynamics and kinetics of human glutathione transferase (1996), J. Biol. Chem., 271, 16193-16198.
[Berhane 1994] Berhane, K.; Widersten, M.; Engstroem, A.; Kozarich, J.W.; Mannervik, B. Detoxication of base propenals and other alpha,beta-unsaturated aldehyde products of radical reactions and lipid peroxidation by human glutathione transferases (1994), Proc. Natl. Acad. Sci. USA, 91, 1480-1484.
[Ricci 1996] Ricci, G.; Caccuri, A.M.; Lo Bello, M.; Rosato, N.; Mei, G.; Nicotra, M.; Chiessi, E.; Mazzetti, A.P.; Federici, G. Structural flexibility modulates the activity of human glutathione transferase P1-1. Role of helix 2 flexibility in the catalytic mechanism (1996), J. Biol. Chem., 271, 16187-16192.
[Whalen 1996] Whalen, R.; Kempner, E.S.; Boyer, T.D. Structural studies of a human pi class glutathione S-transferase. Photoaffinity labeling of the active site and target size analysis (1996), Biochem. Pharmacol., 52, 281-288.
[Board 2003] Board, P.G.; Taylor, M.C.; Coggan, M.; Parker, M.W.; Lantum, H.B.; Anders, M.W. Clarification of the role of key active site residues of glutathione transferase zeta/maleylacetoacetate isomerase by a new spectrophotometric technique (2003), Biochem. J., 374, 731-737.
[Prabhu 2003] Prabhu, K.S.; Reddy, P.V.; Liken, A.D.; Jones, E.C.; Yennawar, H.P.; Reddy, C.C. Identification, characterization, and properties of a class alpha microsomal glutathione S-transferase (2003), Adv. Exp. Med. Biol., 525, 189-192.
[Prabhu 2004] Prabhu, K.S.; Reddy, P.V.; Jones, E.C.; Liken, A.D.; Reddy, C.C. Characterization of a class alpha glutathione-S-transferase with glutathione peroxidase activity in human liver microsomes (2004), Arch. Biochem. Biophys., 424, 72-80.
[Gu 2004] Gu, Y.; Guo, J.; Pal, A.; Pan, S.S.; Zimniak, P.; Singh, S.V.; Ji, X. Crystal structure of human glutathione S-transferase A3-3 and mechanistic implications for its high steroid isomerase activity (2004), Biochemistry, 43, 15673-15679.
[Park 2005a] Park, H.J.; Koh, J.U.; Ahn, S.Y.; Kong, K.H. Functional studies of tyrosine 108 residue in the active site of human glutathione S-transferase P1-1 (2005), Bull. Korean Chem. Soc., 26, 433-439.
[Grahn 2006] Grahn, E.; Novotny, M.; Jakobsson, E.; Gustafsson, A.; Grehn, L.; Olin, B.; Madsen, D.; Wahlberg, M.; Mannervik, B.; Kleywegt, G.J. New crystal structures of human glutathione transferase A1-1 shed light on glutathione binding and the conformation of the C-terminal helix (2006), Acta crystallogr. Sect. D, 62, 197-207.
[Sanchez-Gomez 2007] Sanchez-Gomez, F.J.; Gayarre, J.; Avellano, M.I.; Perez-Sala, D. Direct evidence for the covalent modification of glutathione-S-transferase P1-1 by electrophilic prostaglandins: implications for enzyme inactivation and cell survival (2007), Arch. Biochem. Biophys., 457, 150-159.
[Shokeer 2005] Shokeer, A.; Larsson, A.K.; Mannervik, B. Residue 234 in glutathione transferase T1-1 plays a pivotal role in the catalytic activity and the selectivity against alternative substrates (2005), Biochem. J., 388, 387-392.
[Hayeshi 2007] Hayeshi, R.; Mutingwende, I.; Mavengere, W.; Masiyanise, V.; Mukanganyama, S. The inhibition of human glutathione S-transferases activity by plant polyphenolic compounds ellagic acid and curcumin (2007), Food Chem. Toxicol., 45, 286-295.
[Wang 2005] Wang, L.; Xu, J.; Ji, C.; Gu, S.; Lv, Y.; Li, S.; Xu, Y.; Xie, Y.; Mao, Y. Cloning, expression and characterization of human glutathione S-transferase Omega 2 (2005), Int. J. Mol. Med., 16, 19-27.
[Ricci 2005] Ricci, G.; De Maria, F.; Antonini, G.; Turella, P.; Bullo, A.; Stella, L.; Filomeni, G.; Federici, G.; Caccuri, A.M. 7-Nitro-2,1,3-benzoxadiazole derivatives, a new class of suicide inhibitors for glutathione S-transferases. Mechanism of action of potential anticancer drugs (2005), J. Biol. Chem., 280, 26397-26405.
[Tars 2006] Tars, K.; Larsson, A.K.; Shokeer, A.; Olin, B.; Mannervik, B.; Kleywegt, G.J. Structural basis of the suppressed catalytic activity of wild-type human glutathione transferase T1-1 compared to its W234R mutant (2006), J. Mol. Biol., 355, 96-105.
[Griswold 2006] Griswold, K.E.; Aiyappan, N.S.; Iverson, B.L.; Georgiou, G. The evolution of catalytic efficiency and substrate promiscuity in human theta class 1-1 glutathione transferase (2006), J. Mol. Biol., 364, 400-410.
[Zhao 2006] Zhao, X.; Fan, Y.; Shen, J.; Wu, Y.; Yin, Z. Human glutathione S-transferase P1 suppresses MEKK1-mediated apoptosis by regulating MEKK1 kinase activity in HEK293 cells (2006), Mol. Cells, 21, 395-400.
[Cannady 2006] Cannady, E.A.; Chien, C.; Jones, T.M.; Borel, A.G. In vitro metabolism of the epoxide substructure of cryptophycins by cytosolic glutathione S-transferase: species differences and stereoselectivity (2006), Xenobiotica, 36, 659-670.
[Torres-Rivera 2008a] Torres-Rivera, A.; Landa, A. Glutathione transferases from parasites: a biochemical view (2008), Acta Trop., 105, 99-112.
[Kurtovic 2008a] Kurtovic, S.; Grehn, L.; Karlsson, A.; Hellman, U.; Mannervik, B. Glutathione transferase activity with a novel substrate mimics the activation of the prodrug azathioprine (2008), Anal. Biochem., 375, 339-344.
[Eklund 2007] Eklund, B.I.; Gunnarsdottir, S.; Elfarra, A.A.; Mannervik, B. Human glutathione transferases catalyzing the bioactivation of anticancer thiopurine prodrugs (2007), Biochem. Pharmacol., 73, 1829-1841.
[Ivarsson 2007] Ivarsson, Y.; Norrgard, M.A.; Hellman, U.; Mannervik, B. Engineering the enantioselectivity of glutathione transferase by combined active-site mutations and chemical modifications (2007), Biochim. Biophys. Acta, 1770, 1374-1381.
[Cho 2007] Cho, H.Y.; Kong, K.H. Study on the biochemical characterization of herbicide detoxification enzyme, glutathione S-transferase (2007), Biofactors, 30, 281-287.
[Zheng 2008] Zheng, K.; Board, P.G.; Fei, X.; Sun, Y.; Lv, S.; Yan, G.; Liu, J.; Shen, J.; Luo, G. A novel selenium-containing glutathione transferase zeta1-1, the activity of which surpasses the level of some native glutathione peroxidases (2008), Int. J. Biochem. Cell Biol., 40, 2090-2097.
[Fujikawa 2008] Fujikawa, Y.; Urano, Y.; Komatsu, T.; Hanaoka, K.; Kojima, H.; Terai, T.; Inoue, H.; Nagano, T. Design and synthesis of highly sensitive fluorogenic substrates for glutathione S-transferase and application for activity imaging in living cells (2008), J. Am. Chem. Soc., 130, 14533-14543.
[Huang 2008b] Huang, Y.C.; Misquitta, S.; Blond, S.Y.; Adams, E.; Colman, R.F. Catalytically active monomer of glutathione S-transferase pi and key residues involved in the electrostatic interaction between subunits (2008), J. Biol. Chem., 283, 32880-32888.
[Parker 2008] Parker, L.J.; Ciccone, S.; Italiano, L.C.; Primavera, A.; Oakley, A.J.; Morton, C.J.; Hancock, N.C.; Bello, M.L.; Parker, M.W. The anti-cancer drug chlorambucil as a substrate for the human polymorphic enzyme glutathione transferase P1-1: kinetic properties and crystallographic characterisation of allelic variants (2008), J. Mol. Biol., 380, 131-144.
[Kurtovic 2008b] Kurtovic, S.; Shokeer, A.; Mannervik, B. Diverging catalytic capacities and selectivity profiles with haloalkane substrates of chimeric alpha class glutathione transferases (2008), Protein Eng. Des. Sel., 21, 329-341.
[Wu 2007] Wu, Y.; Shen, J.; Yin, Z. Expression, purification and functional analysis of hexahistidine-tagged human glutathione S-transferase P1-1 and its cysteinyl mutants (2007), Protein J., 26, 359-370.
[Jenkins 2008] Jenkins, R.E.; Kitteringham, N.R.; Goldring, C.E.; Dowdall, S.M.; Hamlett, J.; Lane, C.S.; Boerma, J.S.; Vermeulen, N.P.; Park, B.K. Glutathione-S-transferase pi as a model protein for the characterisation of chemically reactive metabolites (2008), Proteomics, 8, 301-315.
[Josephy 2009] Josephy, P.D.; Kent, M.; Mannervik, B. Single-nucleotide polymorphic variants of human glutathione transferase T1-1 differ in stability and functional properties (2009), Arch. Biochem. Biophys., 490, 24-29.
[Larsson 2010] Larsson, A.K.; Shokeer, A.; Mannervik, B. Molecular evolution of theta-class glutathione transferase for enhanced activity with the anticancer drug 1,3-bis-(2-chloroethyl)-1-nitrosourea and other alkylating agents (2010), Arch. Biochem. Biophys., 497, 28-34.
[Balogh 2010] Balogh, L.M.; Le Trong, I.; Kripps, K.A.; Shireman, L.M.; Stenkamp, R.E.; Zhang, W.; Mannervik, B.; Atkins, W.M. Substrate specificity combined with stereopromiscuity in glutathione transferase A4-4-dependent metabolism of 4-hydroxynonenal (2010), Biochemistry, 49, 1541-1548.
[Pezzola 2010] Pezzola, S.; Antonini, G.; Geroni, C.; Beria, I.; Colombo, M.; Broggini, M.; Mongelli, N.; Leboffe, L.; MacArthur, R.; Mozzi, A.F.; Federici, G.; Caccuri, A.M. Role of glutathione transferases in the mechanism of brostallicin activation (2010), Biochemistry, 49, 226-235.
[Blikstad 2008] Blikstad, C.; Shokeer, A.; Kurtovic, S.; Mannervik, B. Emergence of a novel highly specific and catalytically efficient enzyme from a naturally promiscuous glutathione transferase (2008), Biochim. Biophys. Acta, 1780, 1458-1463.
[Shokeer 2010] Shokeer, A.; Mannervik, B. Residue 234 is a master switch of the alternative-substrate activity profile of human and rodent theta class glutathione transferase T1-1 (2010), Biochim. Biophys. Acta, 1800, 466-473.
[Gildenhuys 2010] Gildenhuys, S.; Dobreva, M.; Kinsley, N.; Sayed, Y.; Burke, J.; Pelly, S.; Gordon, G.P.; Sayed, M.; Sewell, T.; Dirr, H.W. Arginine 15 stabilizes an S(N)Ar reaction transition state and the binding of anionic ligands at the active site of human glutathione transferase A1-1 (2010), Biophys. Chem., 146, 118-125.
[Wang 2009] Wang, J.; Wang, S.; Song, D.; Zhao, D.; Sha, Y.; Jiang, Y.; Jing, Y.; Cheng, M. Chalcone derivatives inhibit glutathione S-transferase P1-1 activity: insights into the interaction mode of alpha, beta-unsaturated carbonyl compounds (2009), Chem. Biol. Drug Des., 73, 511-514.
[Yang 2010] Yang, X.; Liu, G.; Li, H.; Zhang, Y.; Song, D.; Li, C.; Wang, R.; Liu, B.; Liang, W.; Jing, Y.; Zhao, G. Novel oxadiazole analogues derived from ethacrynic acid: design, synthesis, and structure-activity relationships in inhibiting the activity of glutathione S-transferase P1-1 and cancer cell proliferation (2010), J. Med. Chem., 53, 1015-1022.
[Appiah-Opong 2009] Appiah-Opong, R.; Commandeur, J.N.; Istyastono, E.; Bogaards, J.J.; Vermeulen, N.P. Inhibition of human glutathione S-transferases by curcumin and analogues (2009), Xenobiotica, 39, 302-311.
[Achilonu 2010] Achilonu, I.; Gildenhuys, S.; Fisher, L.; Burke, J.; Fanucchi, S.; Sewell, B.T.; Fernandes, M.; Dirr, H.W. The role of a topologically conserved isoleucine in glutathione transferase structure, stability and function (2010), Acta Crystallogr. Sect. F, 66, 776-780.
[Wang 2011] Wang, B.; Peng, Y.; Zhang, T.; Ding, J. Crystal structures and kinetic studies of human Kappa class glutathione transferase provide insights into the catalytic mechanism (2011), Biochem. J., 439, 215-225.
[Board 2013] Board, P.; Menon, D. Glutathione transferases, regulators of cellular metabolism and physiology (2013), Biochim. Biophys. Acta, 1830, 3267-3288.
[Norrgard 2011] Norrgard, M.A.; Hellman, U.; Mannervik, B. Cys-X scanning for expansion of active-site residues and modulation of catalytic functions in a glutathione transferase (2011), J. Biol. Chem., 286, 16871-16878.
[Mukanganyama 2011] Mukanganyama, S.; Bezabih, M.; Robert, M.; Ngadjui, B.T.; Kapche, G.F.; Ngandeu, F.; Abegaz, B. The evaluation of novel natural products as inhibitors of human glutathione transferase P1-1 (2011), J. Enzyme Inhib. Med. Chem., 26, 460-467.
[Koutsoumpli 2012] Koutsoumpli, G.E.; Dimaki, V.D.; Thireou, T.N.; Eliopoulos, E.E.; Labrou, N.E.; Varvounis, G.I.; Clonis, Y.D. Synthesis and study of 2-(pyrrolesulfonylmethyl)-N-arylimines: a new class of inhibitors for human glutathione transferase A1-1 (2012), J. Med. Chem., 55, 6802-6813.
[Chronopoulou 2012a] Chronopoulou, E.; Papageorgiou, A.; Markoglou, A.; Labrou, N. Inhibition of human glutathione transferases by pesticides: development of a simple analytical assay for the quantification of pesticides in water (2012), J. Mol. Catal. B, 81, 43-51.
[Yin 2013] Yin, L.; Song, J.; Board, P.G.; Yu, Y.; Han, X.; Wei, J. Characterization of selenium-containing glutathione transferase zeta1-1 with high GPX activity prepared in eukaryotic cells (2013), J. Mol. Recognit., 26, 38-45.
[Dourado 2010] Dourado, D.F.; Fernandes, P.A.; Ramos, M.J. Glutathione transferase classes alpha, pi, and mu: GSH activation mechanism (2010), J. Phys. Chem. B, 114, 12972-12980.
[Ahmad 2013] Ahmad, S.; Niegowski, D.; Wetterholm, A.; Haeggstroem, J.Z.; Morgenstern, R.; Rinaldo-Matthis, A. Catalytic characterization of human microsomal glutathione S-transferase 2: identification of rate-limiting steps (2013), Biochemistry, 52, 1755-1764.
[Shroads 2015] Shroads, A.L.; Coats, B.S.; Langaee, T.; Shuster, J.J.; Stacpoole, P.W. Chloral hydrate, through biotransformation to dichloroacetate, inhibits maleylacetoacetate isomerase and tyrosine catabolism in humans (2015), Drug Metab. Pers. Ther., 30, 49-55 .
[Zompra 2016] Zompra, A.; Georgakis, N.; Pappa, E.; Thireou, T.; Eliopoulos, E.; Labrou, N.; Cordopatis, P.; Clonis, Y. Glutathione analogues as substrates or inhibitors that discriminate between allozymes of the MDR-involved human glutathione transferase P1-1 (2016), Biopolymers, 106, 330-344 .
[Dai 2019] Dai, W.; Samanta, S.; Xue, D.; Petrunak, E.M.; Stuckey, J.A.; Han, Y.; Sun, D.; Wu, Y.; Neamati, N. Structure-based design of N-(5-phenylthiazol-2-yl)acrylamides as novel and potent glutathione S-transferase omega 1 inhibitors (2019), J. Med. Chem., 62, 3068-3087 .
[Xie 2020] Xie, Y.; Tummala, P.; Oakley, A.J.; Deora, G.S.; Nakano, Y.; Rooke, M.; Cuellar, M.E.; Strasser, J.M.; Dahlin, J.L.; Walters, M.A.; Casarotto, M.G.; Board, P.G.; Baell, J.B. Development of benzenesulfonamide derivatives as potent glutathione transferase omega-1 inhibitors (2020), J. Med. Chem., 63, 2894-2914 .